C15-gramicidin biosynthetic gene cluster from Brevibacillus parabrevis HD1.4A (MIBiG BGC0002832)

Organism: Brevibacillus parabrevis HD1.4A (NCBI taxon 54914)
Biosynthetic class: NRPS, Type I (thioesterases LgrE; release by hydrolysis)
Locus: JABSUW010000001.1, positions 779549-854241. Evidence linking the locus to the compound: Gene expression correlated with compound production [PMID 38156002]
Annotation: completeness complete, quality high, entry retired (validation failed).

Compounds
C15-gramicidin: also called gramicidin A; C99H140N20O17, 1882.3000 Da; class Linear; moieties peptide moiety; SMILES C[C@@H](C(=O)N[C@H](CC(C)C)C(=O)N[C@@H](C)C(=O)N[C@H](C(C)C)C(=O)N[C@@H](C(C)C)C(=O)N[C@H](C(C)C)C(=O)N[C@@H](CC1=CNC2=CC=CC=C21)C(=O)N[C@H](CC(C)C)C(=O)N[C@@H](CC3=CNC4=CC=CC=C43)C(=O)N[C@H](CC(C)C)C(=O)N[C@@H](CC5=CNC6=CC=CC=C65)C(=O)N[C@H](CC(C)C)C(=O)N[C@@H](CC7=CNC8=CC=CC=C87)C(=O)NCCO)NC(=O)CNC(=O)[C@H](C(C)C)NC=O; bioactivity: antibacterial; structure evidence: Mass spectrometry [PMID 38156002, PMID 36677460]

Assembly line
Module linear gramicidin non-ribosomal peptide synthetase LgrA-Ile(1) on lgrA (NRPS type1): adenylation selecting isoleucine [Structure-based inference [PMID 38156002]] - Formylation - PCP. Ile was confirmed by MALDI-LIFT-TOF/TOF in similar strain HD3.3A
Module linear gramicidin non-ribosomal peptide synthetase LgrA-D-Gly(2) on lgrA (NRPS type1): condensation (LCL) - adenylation selecting glycine [Structure-based inference [PMID 38156002]] - epimerase - PCP. Gly was confirmed by confirmed by MALDI-LIFT-TOF/TOF in similar strain HD3.3A
Module linear gramicidin non-ribosomal peptide synthetase LgrB-Ala(3) on lgrB (NRPS type1): condensation (DCL) - adenylation. Ala(3) was experimentally confirmed by MALDI-LIFT-TOF/TOF in similar strain HD3.3A
Module linear gramicidin non-ribosomal peptide synthetase LgrB-D-Leu(4) on lgrB (NRPS type1): condensation (LCL) - adenylation - epimerase. Leu(4) was experimentally verified by MALDI-LIFT-TOF/TOF in similar strain HD3.3A
Module linear gramicidin non-ribosomal peptide synthetase LgrB-Ala(5) on lgrB (NRPS type1): condensation (DCL) - adenylation. Ala(5) was experimentally confirmed by MALDI-LIFT-TOF/TOF in similar strain HD3.3A
Module linear gramicidin non-ribosomal peptide synthetase LgrB-D-Val(6) on lgrB (NRPS type1): condensation (LCL) - adenylation - epimerase. Val(6) was experimentelly verified by MALDI-LIFT-TOF/TOF  in similar strain HD3.3A
Module linear gramicidin non-ribosomal peptide synthetase LgrC-Val(7) on lgrC (NRPS type1): condensation (DCL) - adenylation. Val(7) was experimentally verified by MALDI-LIFT-TOF/TOF in similar strain HD3.3A
Module linear gramicidin non-ribosomal peptide synthetase LgrC-D-Val(8) on lgrC (NRPS type1): condensation (LCL) - adenylation selecting alanine [Structure-based inference [PMID 38156002]] - epimerase. Val(8) was experimentally confirmed by MALDI-LIFT-TOF/TOF in similar strain HD3.3A
Module linear gramicidin non-ribosomal peptide synthetase LgrC-Trp(9) on lgrC (NRPS type1): condensation (DCL) - adenylation. inactive; Trp(9) was experimentally verified by MALDI-LIFT-TOF/TOF in similar strain HD3.3A
Module linear gramicidin non-ribosomal peptide synthetase LgrC-D-Leu(10) on lrpC (NRPS type1): condensation (LCL) - adenylation - epimerase. D-Leu(10) was experimentally confirmed by MALDI-LIFT-TOF/TOF in similar strain HD3.3A
Module linear gramicidin non-ribosomal peptide synthetase LgrC-Trp(11) on lgrC (NRPS type1): condensation (DCL) - adenylation. Trp(11) was experimentally verified by MALDI-LIFT-TOF/TOF 
Module linear gramicidin non-ribosomal peptide synthetase LgrC-D-Leu(12) on lgrC (NRPS type1): condensation (LCL) - adenylation - epimerase. Leu(12) was experimentally confirmed by MALDI-LIFT-TOF/TOF in similar strain HD3.3A
Module linear gramicidin non-ribosomal peptide synthetase LgrD-Trp(13) on lgrD (NRPS type1): condensation (DCL) - adenylation. Trp(13) was experimentally verified by MALDI-LIFT-TOF/TOF in similar strain HD3.3A
Module linear gramicidin non-ribosomal peptide synthetase LgrD-D-Leu(14) on lgrD (NRPS type1): condensation (LCL) - adenylation - epimerase. Leu(14) was experimentally verified by MALDI-LIFT-TOF/TOF in similar strain HD3.3A
Module linear gramicidin non-ribosomal peptide synthetase LgrD-Trp(15) on lgrD (NRPS type1): condensation (DCL) - adenylation. Trp(15) was experimentally verified by MALDI-LIFT-TOF/TOF in similar strain HD3.3A

Enzyme order: [lgrA] -> [lgrB] -> [lgrC] -> [lgrD]/LgrE => C15-gramicidin (gramicidin A), Gramicidin synthetase is organized in four multifunctional enzymes composed of 2; 4; 6; and 4 modules, respectively. By contrast to the existing MIBiG entry BGC0000367, the gene cluster for synthesis of gramicidin synthetase is complete (lgrABCD) and should be used for replacing the gene cluster from Brevibacillus brevis NBRC100599 (lgrABC). Brevibacillus brevis ATCC8185 (GB AJ566197.1) has exactly the same domain structure. [PMID 36677460]

References: PMID 38156002, PMID 36677460